Regulon: LacR regulon
Species: Streptococcus sanguinis SK36
Database: RegPrecise 3
Biological process: Lactose utilization; Galactose utilization
Effector: D-galactose-6-phosphate
Regulator family: DeoR
Regulator locus tag: SSA_1701
Regulog: LacR - Streptococcaceae
Regulator type: Transcription factor
Regulation mode: repressor
Size: 10 genes in 1 operons
Method: comparative genomics reconstruction; positions are relative to the first gene's start codon

Regulated operons:
- lacR-SSA_1700-lacA-lacB-lacC-lacD-lacT-lacF-lacE-lacG. Site: TTAAAACAA-(2)-AAATAATAT at -79 (score 6.3). Genes: lacR (SSA_1701): Lactose utilization transcriptional regulator LacR, DeoR family; SSA_1700: Hypothetical protein; lacA (SSA_1699): Galactose-6-phosphate isomerase, LacA subunit (EC 5.3.1.26); lacB (SSA_1698): Galactose-6-phosphate isomerase, LacB subunit (EC 5.3.1.26); lacC (SSA_1697): Tagatose-6-phosphate kinase (EC 2.7.1.144); lacD (SSA_1696): Tagatose 1,6-diphosphate aldolase (EC 4.1.2.40); lacT (SSA_1695): Lactose utilization transcriptional antiterminator LacT, BglG family; lacF (SSA_1694): Lactose-specific PTS, EIIA component (EC 2.7.1.69); lacE (SSA_1693): Lactose-specific PTS, EIIBC component (EC 2.7.1.69); lacG (SSA_1692): 6-phospho-beta-galactosidase (EC 3.2.1.85).
